Pathway figure: Vagal cholinergic anti-inflammatory pathway and neuroendocrine regulation of the HPA axis
Paper: Integrative Neuroimmune Role of the Parasympathetic Nervous System, Vagus Nerve and Gut Microbiota in Stress Modulation: A Narrative Review. Natalia Kurhaluk, et al. Int J Mol Sci. 2025 Dec;26(23). PMC12692660, F2
Possible Homo sapiens genes, matched automatically to the figure's text: SPTA1, HPT, MRS2, CRH, FGFR3, ADRB2, TNF, IL1A, IL1B, IL6, CHRNA7, IL18, CTAA1, LNPEP, SERPINB6, HACD1, CAP1, SORBS1, BRD4, CAP2, POMC, HPSE, SMC3

Caption: The vagal cholinergic anti-inflammatory pathway and neuroendocrine regulation of the HPA axis. The afferent fibres of the vagus nerve detect proinflammatory cytokines (e.g., TNF-α and IL-1β) and pathogen-associated molecular patterns in peripheral tissues. This information is transmitted to the nucleus of the solitary tract (NTS) in the brainstem, where it is integrated and efferent (motor) fibres of the vagus nerve are activated. These efferent endings then release acetylcholine (ACh) into inflamed tissues. This binds to α7 nicotinic acetylcholine receptors located on macrophages and other immune cells. Activation of these receptors inhibits the transcription of proinflammatory cytokine genes (such as TNF-α, IL-1β and IL-6), partly by suppressing the transcription factor NF-κB. The vagus nerve also modulates neuroendocrine stress responses by influencing the hypothalamic–pituitary–adrenal axis. Vagal afferent input to the NTS can regulate the activity of the paraventricular nucleus of the hypothalamus, either suppressing or enhancing its output. This, in turn, modulates the secretion of corticotropin-releasing hormone (CRH), which stimulates the anterior pituitary gland to secrete adrenocorticotropic hormone (ACTH). Ultimately, this leads to the synthesis and release of cortisol from the adrenal cortex. Abbreviations: Ach—acetylcholine; ACTH—adrenocorticotropic hormone; α7nAChRs—α7 nicotinic acetylcholine receptors; β2AR—beta-2 adrenergic receptor; CAP—cholinergic anti-inflammatory pathway; CRH—corticotropin-releasing hormone; DVMN—dorsal motor nucleus of the vagus; FoxP3+Treg—FoxP3+ regulatory T cells (Tregs)—subset of T lymphocytes characterized by the expression of the transcription factor FoxP3; HPA—hypothalamic–pituitary–adrenal axis; HPT—hypothalamus; IL-1β–interleukin 1β; IL-6—interleukin 6; IL-18—interleukin 18; NTS—nucleus of the solitary tract; NE—noradrenaline; PAMPs—pathogen-associated molecular patterns; Th17—Th17 cells—subset of CD4+ T; TNF-α—tumor necrosis factor-alpha. This figure was created using Servier Medical Art (available at https://smart.servier.com/) (accessed on 1 May 2025)
